Cytochrome c oxidase subunit 6B1 (gene COX6B1, UniProt P14854, HMDBP03181, locus 19q13.1); also called COX VIb-1, Cytochrome c oxidase subunit VIb isoform 1

Organism: Homo sapiens
Type: enzyme
Location: Mitochondrion intermembrane space
General function: Involved in cytochrome-c oxidase activity
Specific function: Connects the two COX monomers into the physiological dimeric form
Domains: COX6B (PF02297)

Associated metabolites:
Oxygen; Water; Cholic acid (PMID 10592235)

Gene Ontology:
Component: organelle; mitochondrion; membrane-bounded organelle; intracellular membrane-bounded organelle
Function: heme-copper terminal oxidase activity; cytochrome-c oxidase activity; oxidoreductase activity; catalytic activity

References:
PMID 14702039, PMID 15489334, PMID 15057824, PMID 2537962, PMID 2172092, PMID 1651883, PMID 1647217, PMID 18499082